Slc35a2 (MGI:MGI:1345297)
GO-CAM causal activity model. Organism: Mus musculus.

Annotated activities:
- Slc35a2 has UDP-galactose transmembrane transporter activity [PMID 10578063]
- Slc35a2 acts causally upstream of or within UDP-galactose transmembrane transport [PMID 10578063]
Other statements:
- Slc35a2 (located in Golgi membrane) [PMID 10578063]